Pathway: coenzyme A biosynthesis
Organism: Bifidobacterium animalis subsp. lactis (strain AD011)

Class: Cofactor biosynthesis

Sub-pathway: CoA from (R)-pantothenate
Step 1 of 5: Type III pantothenate kinase, gene coaX (BLA_1089), UniProt B8DTP8, EC 2.7.1.33
  (R)-pantothenate + ATP = (R)-4'-phosphopantothenate + ADP + H(+) [RHEA:16373]
  Cofactors: NH4(+), K(+)
  Location: Cytoplasm
  Evidence for the pathway: by sequence model
Step 4 of 5: Phosphopantetheine adenylyltransferase, gene coaD (BLA_0269), UniProt B8DVS0, EC 2.7.7.3
  (R)-4'-phosphopantetheine + ATP + H(+) = 3'-dephospho-CoA + diphosphate [RHEA:19801]
  Cofactors: Mg(2+)
  Location: Cytoplasm
  Function: Reversibly transfers an adenylyl group from ATP to 4'-phosphopantetheine, yielding dephospho-CoA (dPCoA) and pyrophosphate.
  Evidence for the pathway: by sequence model
